Unc-5
Organism: Homo sapiens
Source: UniProt family, family

Members (5):
1. UNC5A, UNC5B, UNC5C, UNC5CL, UNC5D